Reaction: uridine(2552) in 23S rRNA (MNXM1089964) + S-adenosyl-L-methionine (MNXM1363767) = 2'-O-methyluridine(2552) in 23S rRNA (MNXM1089965) + S-adenosyl-L-homocysteine (MNXM1102167)
Not balanced or not checked.

The same reaction in each source database:
- Rhea: uridine(2552) in 23S rRNA + S-adenosyl-L-methionine = 2'-O-methyluridine(2552) in 23S rRNA + S-adenosyl-L-homocysteine + H(+)

Names: 23S rRNA (uridine(2552)-2'-O)-methyltransferase
EC numbers: 2.1.1.166 (23S rRNA (uridine(2552)-2'-O)-methyltransferase)
Source identifiers: Rhea 42720
MetaNetX MNXR168209
